MNXR107947: L-2-aminoadipate-6-semialdehyde:NADP+ 6-oxidoreductase

Reaction: diphosphate (MNXM11) + L-2-Aminoadipate adenylate (MNXM735133) = L-2-aminoadipate (MNXM1368894) + 2 H(+) (MNXM1) + ATP (MNXM3)
Mass and charge balanced.
EC numbers: 1.2.1.31 (L-aminoadipate-semialdehyde dehydrogenase); 1.2.1.95 (L-2-aminoadipate reductase)

The same reaction in each source database:
- KEGG R03098 (L-2-aminoadipate-6-semialdehyde:NADP+ 6-oxidoreductase; ATP:L-2-aminoadipate 6-O-adenylyltransferase): L-2-Aminoadipate + ATP <=> L-2-Aminoadipate adenylate + Diphosphate
- SABIO-RK 2938: ATP + L-2-Aminoadipate = Diphosphate + L-2-Aminoadipate adenylate
- ModelSEED rxn02224 (L-2-aminoadipate-6-semialdehyde:NAD(P)+ 6-oxidoreductase; ATP:L-2-aminoadipate 6-O-adenylyltransferase; R03098): ATP + L-2-Aminoadipate = PPi + alpha-Aminoadipoyl-C6-AMP
- VMH L2AADIPADOR2: h + ATP + L-2-aminoadipate(1-) => Diphosphate + L-2-Aminoadipate adenylate
